Polypeptide chain elongation in Burkholderia thailandensis (strain ATCC 700388 / DSM 13276 / CCUG 48851 / CIP 106301 / E264)

Class: Protein biosynthesis

Member: Elongation factor P, gene efp (BTH_I1737), UniProt Q2SXS7
  Location: Cytoplasm
  Function: Involved in peptide bond synthesis. Stimulates efficient translation and peptide-bond synthesis on native or reconstituted 70S ribosomes in vitro. Probably functions indirectly by altering the affinity of the ribosome for aminoacyl-tRNA, thus increasing their reactivity as acceptors for peptidyl transferase.
  Evidence for the pathway: by sequence model
